Curated model of A. baumannii AYE (BioModels MODEL2406250007): Fatty acid biosynthesis         (dodecanoic acid; c12:0)
Organism: Acinetobacter baumannii AYE
1 reaction and 8 genes.

reaction | equation | compartment | EC | gene rule | PMID
DODECACP | Acetyl-ACP + 5 Malonyl-[acyl-carrier protein] + 10 NADPH -> 5 Acyl carrier protein + 5 CO2 + Dodecanoyl-[acp] + 10 NADP+ | cytosol | - | ABAYE_RS07935 or ABAYE_RS08850 or ABAYE_RS11380 or (ABAYE_RS14915 and ABAYE_RS16180 and ABAYE_RS14690 and ABAYE_RS12850 and ABAYE_RS08270) | -